# The Streptococcus pyogenes Streptolysin S (Streptolysin S) Family (TC 1.C.61)

Transporter Classification Database family. Class 1: Channels/Pores; subclass 1.C: Pore-Forming Toxins (Proteins and Peptides). 4 transport systems.

1.C.61.1.1  Streptolysin S, SagA of 53 aas
  Example: Bacteria Bacillota SagA of Streptococcus pyogenes
  Substrates: molecule
  Protein: sagA (O69194) - SagA aka SPY0738 aka SPYM18_0799 aka SPYM3_0480 aka SPS1374 - Streptococcus pyogenes - Cell membrane / Multi-pass membrane protein
  PMIDs: 9529097, 14532252

1.C.61.1.2  Streptolysin S family bacteriocin of 55 aas (Molloy et al. 2011).
  Example: Bacteria Bacillota Streptolysin S of Streptococcus iniae
  Protein: WP_121815867.1 - streptolysin S family bacteriocin - Streptococcus iniae

1.C.61.1.3  Clostridolysin BstA family, TOMM peptide of 52 aas
  Example: Bacteria Bacillota Clostridolysin, BstA of Clostridiaceae bacterium
  Protein: WP_111943829.1 - clostridolysin BstA family TOMM peptide - Clostridiaceae bacterium 14S0207

1.C.61.1.4  Streptolysin S family bacteriocin of 50 aas
  Example: Bacteria Bacillota Streptolysin-like protein of Clostridium gasigenes
  Protein: WP_089964624.1 - streptolysin S family bacteriocin - Clostridium gasigenes